MNXR205018: reaction in the MetaNetX namespace

Reaction: N-acetyl-D-galactosamine + Ganglioside GD3 (d18:1/12:0) = GD2 + H2O
Not balanced or not checked.
Compounds:
- N-acetyl-D-galactosamine (MNXM1105933; chebi:28037), C8H15NO6, charge 0, SMILES CC(=O)N[C@H]1C(O)O[C@H](CO)[C@H](O)[C@@H]1O
- Ganglioside GD3 (d18:1/12:0) (MNXM1371867; hmdb:HMDB0004911), C64H113N3O29, charge 0, SMILES CCCCCCCCCCCCC/C=C/[C@@H](O)[C@H](CO[C@@H]1O[C@H](CO)[C@@H](O[C@@H]2O[C@H](CO)[C@H](O)[C@H](O[C@]3(C(=O)O)C[C@H](O)[C@@H](NC(C)=O)C([C@H](O)[C@@H](CO)O[C@]4(C(=O)O)C[C@H](O)[C@@H](NC(C)=O)C([C@H](O)[C@H](O)CO)O4)O3)[C@H]2O)[C@H](O)C1O)NC(=O)CCCCCCCCCCC
- GD2 (MNXM1563988; vmhM:gd2_hs), C61H101N4O34*, charge -2, SMILES [*]C(=O)N[C@@H](CO[C@@H]1O[C@H](CO)[C@@H](O[C@@H]2O[C@H](CO)[C@H](O[C@@H]3O[C@H](CO)[C@H](O)[C@H](O)[C@H]3NC(C)=O)[C@H](O[C@]3(C(=O)[O-])C[C@H](O)[C@@H](NC(C)=O)C([C@H](O)[C@@H](CO)O[C@]4(C(=O)[O-])C[C@H](O)[C@@H](NC(C)=O)C([C@H](O)[C@H](O)CO)O4)O3)[C@H]2O)[C@H](O)[C@H]1O)[C@H](O)/C=C/CCCCCCCCCCCCC
- H2O (WATER; mnx:WATER), H2O, charge 0, SMILES [H]O[H]

The same reaction in each source database:
- VMH HEXA2l: Water + GD2 => N-acetyl-D-galactosamine + GD3
